Organism: Saccharomyces cerevisiae S288C
Source: YHTP2008, clusters from affinity purification and mass spectrometry

Subunits:
TOA1
TOA2

Related known complex: TFIIA complex

Complex: High-throughput cluster 337